Organism: Acinetobacter baumannii (strain AB0057)

Sub-pathway: biotin from 7,8-diaminononanoate
Step 2 of 2: Biotin synthase, gene bioB (AB57_1750), UniProt B7I4I4, EC 2.8.1.6
  (4R,5S)-dethiobiotin + (sulfur carrier)-SH + 2 reduced [2Fe-2S]-[ferredoxin] + 2 S-adenosyl-L-methionine = (sulfur carrier)-H + biotin + 2 5'-deoxyadenosine + 2 L-methionine + 2 oxidized [2Fe-2S]-[ferredoxin] [RHEA:22060]
  Cofactors: [4Fe-4S] cluster, [2Fe-2S] cluster
  Evidence for the pathway: by sequence model

Pathway: biotin biosynthesis (cofactor biosynthesis) in Acinetobacter baumannii (strain AB0057).
